Transport systems of one family in the Transporter Classification Database (Putative transport proteins).

Hypothetical protein (8TMSs)
Example: HP of Paenibacillus mucilaginosus (F8FI65) [Firmicutes]
Protein: F8FI65 - Putative uncharacterized protein - Paenibacillus mucilaginosus (strain KNP414) - 8 TMS

Hypothetical protein (8TMSs)
Example: HP of Clavibacter michiganensis (B0RDT1) [Actinomycetes]
Protein: B0RDT1 - Putative integral membrane protein - Clavibacter michiganensis subsp. sepedonicus (strain ATCC 33113 / JCM 9667) - 8 TMS
PMIDs: 18192393

Hypothetical protein (8TMSs)
Example: HP of Pirellula staleyi (D2QWB3) [Planctomycetes]
Protein: D2QWB3 - Putative uncharacterized protein - Pirellula staleyi (strain ATCC 27377 / DSM 6068 / ICPB 4128) - 8 TMS
PMIDs: 21304671

Hypothetical protein (8TMSs)
Example: HP of Deinococcus geothermalis (Q1J3L0) [Deinococcus-Thermus]
Protein: Q1J3L0 - Putative uncharacterized protein - Deinococcus geothermalis (strain DSM 11300) - 8 TMS

Name of this entry: The 8TMS Putative Permease (8-PP) Family (TC 9.B.107).